Acetoxime (cpd01366) in ModelSEED biochemistry

formula C3H7NO, charge 0, mass 73.0; SMILES CC(C)=NO; InChIKey PXAJQJMDEXJWFB-UHFFFAOYSA-N

Synonyms: Acetone oxime; acetone oxime; acetone-oxime; propan-2-one oxime

KEGG C01995; MetaCyc ACETONE-OXIME; ChEBI 15349

Formed in:
- Acetone + Pyruvate oxime <=> Pyruvate + Acetoxime (rxn02691, EC 2.6.3.1)
- Acetone + pyruvic oxime <=> Pyruvate + Acetoxime (rxn20497, EC 2.6.3.1)
- Acetone + 2-(hydroxyimino)propanoate <=> Pyruvate + Acetoxime (rxn48695)